lead acetate
Cirrhinus cirrhosus, Comparative Toxicogenomics Database, MeSH C008261

Lead acetate results in increased activity of protein:
- CAT, GSR (PMID 29142172)

Effects on cell and tissue processes:
- lead acetate results in increased glutathione biosynthetic process, in Liver (PMID 29142172)
- lead acetate results in increased glutathione biosynthetic process, in Kidney (PMID 29142172)
- lead acetate results in increased glutathione peroxidase activity, in Liver (PMID 29142172)
- lead acetate results in increased glutathione transferase activity, in Liver (PMID 29142172)
- lead acetate results in increased glutathione transferase activity, in Kidney (PMID 29142172)
- lead acetate results in increased lipid catabolic process, in Kidney (PMID 29142172)
- lead acetate results in increased lipid catabolic process, in Liver (PMID 29142172)
- lead acetate results in increased superoxide dismutase activity, in Liver (PMID 29142172)
- lead acetate results in increased superoxide dismutase activity, in Kidney (PMID 29142172)
